ModelSEED biochemistry: compounds

3-methoxyphenol (cpd35574): formula C7H8O2, charge 0, mass 124.139; SMILES COc1cccc(O)c1; InChIKey ASHGTJPOSUFTGB-UHFFFAOYSA-N; synonyms 1-Hydroxy-3-methoxybenzene; 3-Hydroxyanisole; Resorcinol methyl ether; Resorcinol monomethyl ether; m-Guaiacol; m-Hydroxyanisole; m-Methoxyphenol; MetaCyc CPD-15143; ChEBI 52678; reaction: S-Adenosyl-L-methionine + Resorcin <=> S-Adenosyl-homocysteine + H+ + 3-methoxyphenol (rxn45229)
molybdenum cofactor (MsrP) (cpd35575): formula C17H20MoN8O11PR4S3, charge -2, mass 771.516; SMILES *N[C@@H](C[S][Mo]1(=[O])([O-])([O]C(N)C[C@H]([NH2+]*)C(*)=O)[S]C2=C([S]1)[C@@H](COP(=O)([O-])[O-])OC1=Nc3nc(N)[nH]c(=O)c3NC12)C(*)=O; synonyms molybdenum cofactor (within MsrP); MetaCyc CPD-18906
kaempferol 3-O-(6''-O-alpha-L-rhamnopyranosyl)-beta-D-glucopyranoside (cpd35576): formula C27H29O15, charge -1, mass 594.525; SMILES C[C@@H]1O[C@@H](OC[C@H]2O[C@@H](Oc3c(-c4ccc(O)cc4)oc4cc([O-])cc(O)c4c3=O)[C@H](O)[C@@H](O)[C@@H]2O)[C@H](O)[C@H](O)[C@H]1O; InChIKey RTATXGUCZHCSNG-QHWHWDPRSA-M; synonyms kaempferol-3-O-rutinoside; nicotiflorin; MetaCyc CPD-15072
7beta-hydroxy-3-oxo-5beta-cholan-24-oate (cpd35577): formula C24H37O4, charge -1, mass 389.554; SMILES C[C@H](CCC(=O)[O-])[C@H]1CC[C@H]2[C@@H]3[C@@H](O)C[C@@H]4CC(=O)CC[C@]4(C)[C@H]3CC[C@]12C; InChIKey KNVADAPHVNKTEP-AQHAYLOVSA-M; synonyms 7beta-hydroxy-3-oxo-5beta-cholanate; MetaCyc CPD-18830
(2R)-2-[4-(2-methylpropyl)phenyl]propanoate (cpd35578): formula C13H17O2, charge -1, mass 205.276; SMILES CC(C)Cc1ccc([C@@H](C)C(=O)[O-])cc1; InChIKey HEFNNWSXXWATRW-SNVBAGLBSA-M; synonyms (-)-ibuprofen; (2R)-2-(4-isobutylphenyl)propanoic acid; (2R)-2-[4-(2-methylpropyl)phenyl]propanoic acid; (R)-alpha-methyl-4-(2-methylpropyl)benzeneacetic acid; (R)-ibuprofen; levibuprofen; MetaCyc CPD-15517
4'-demethylepipodophyllotoxin-beta-D-thenylidene glucoside (cpd35579): formula C32H32O13S, charge 0, mass 656.657; SMILES COc1cc([C@@H]2c3cc4c(cc3[C@@H](O[C@@H]3OC5COC(c6cccs6)OC5[C@H](O)[C@H]3O)C3COC(=O)C32)OCO4)cc(OC)c1O; InChIKey NRUKOCRGYNPUPR-OMLXZSNTSA-N; synonyms Vumon (TN); teniposide; MetaCyc CPD-16755
dTDP-alpha-D-rubranitrose (cpd35580): formula C18H27N3O15P2, charge -2, mass 587.37; SMILES CO[C@H]1[C@@H](C)O[C@H](OP(=O)([O-])OP(=O)([O-])OC[C@H]2O[C@@H](n3cc(C)c(=O)[nH]c3=O)C[C@@H]2O)C[C@]1(C)[N+](=O)[O-]; InChIKey UOKMGZNPGFVBLH-HNYOUTLDSA-L; MetaCyc CPD-16421
10-oxo-9(S)-hydroxy-12(Z),15(Z)-octadecadienoate (cpd35581): formula C18H29O4, charge -1, mass 309.425; SMILES CC/C=C\C/C=C\CC(=O)[C@@H](O)CCCCCCCC(=O)[O-]; InChIKey NJAYHLDXCVDTEV-BGZLHHJDSA-M; synonyms 10-oxo-9(S)-hydroxy-12(Z),15(Z)-octadecadienoic acid; 9S-alpha-ketol (linolenic acid); MetaCyc CPD-19379
illudosin (cpd35583): formula C15H24O2, charge 0, mass 236.353; SMILES C/C(C=O)=C1/CC[C@]1(C)[C@H]1CC(C)(C)C[C@@H]1O; InChIKey BVAPVRAKWPURIO-RKAUPQIMSA-N; MetaCyc CPD-20160
1-pyrroline-2-methyl-5-carboxylate (cpd35584): formula C6H8NO2, charge -1, mass 126.135; SMILES CC1=NC(C(=O)[O-])CC1; InChIKey KPVXTRPRSOUYMZ-UHFFFAOYSA-M; MetaCyc CPD-19827; reaction: 2-Amino-5-oxohexanoate => H2O + H+ + 1-pyrroline-2-methyl-5-carboxylate (rxn47601)
4H-1-benzopyran-4-one, 7,8-dimethoxy-2-phenyl- (cpd35585): formula C17H14O4, charge 0, mass 282.295; SMILES COc1ccc2c(=O)cc(-c3ccccc3)oc2c1OC; InChIKey KJRQQECDVUXBCO-UHFFFAOYSA-N; synonyms 7,8-dimethoxy-flavone; MetaCyc CPD-15485; reaction: S-Adenosyl-L-methionine + 4H-1-benzopyran-4-one, 8-hydroxy-7-methoxy-2-phenyl- <=> S-Adenosyl-homocysteine + H+ + 4H-1-benzopyran-4-one, 7,8-dimethoxy-2-phenyl- (rxn41837)
novclobiocin 102 (cpd35586): formula C36H39N2O11, charge -1, mass 675.711; SMILES CO[C@@H]1[C@@H](OC(=O)c2ccc(C)[nH]2)[C@@H](O)[C@H](Oc2ccc3c(=O)c(NC(=O)c4ccc(O)c(CC=C(C)C)c4)c([O-])oc3c2C)OC1(C)C; InChIKey WSVMGZAIWWSEQN-XSSHFUAWSA-M; MetaCyc CPD-15510
ceftobiprole (cpd35587): formula C20H21N8O6S2, charge -1; SMILES Nc1nc(/C(=N/[O-])C(=O)N[C@@H]2C(=O)N3C(C(=O)[O-])=C(/C=C4\CCN([C@@H]5CC[NH2+]C5)C4=O)CS[C@H]23)ns1; InChIKey VOAZJEPQLGBXGO-SDAWRPRTSA-M; MetaCyc CPD0-2601
alpha-D-idopyranose (cpd35588): formula C6H12O6, charge 0, mass 180.157; SMILES OC[C@H]1O[C@H](O)[C@@H](O)[C@H](O)[C@H]1O; InChIKey WQZGKKKJIJFFOK-RDQKPOQOSA-N; MetaCyc CPD-15758
(6aR,8R,9S,10R,10aS)-8-chloro-9-ethenyl-10-isocyano-6,6,9-trimethyl-5,6,6a,7,8,9,10,10a-octahydroindeno[2,1-b]indole (cpd35591): formula C21H23ClN2, charge 0, mass 338.879; SMILES [C-]#[N+][C@@H]1[C@@H]2c3c([nH]c4ccccc34)C(C)(C)[C@H]2C[C@@H](Cl)[C@@]1(C)C=C; InChIKey ADPQVXWEVQETCB-AGPIPWNKSA-N; synonyms (6aS,8R,9S,10R,10aS)-8-chloro-10-isocyano-6,6,9-trimethyl-9-vinyl-5,6,6a,7,8,9,10,10a-octahydroindeno[2,1-b]indole; 12-epi-fischerindole G; 12-epi-fischerindole G isonitrile; MetaCyc CPD-20803; ChEBI 141002; reaction: O2 + 2-Oxoglutarate + H+ + Cl- + (6aS,9S,10R,10aS)-9-ethenyl-10-isocyano-6,6,9-trimethyl-5,6,6a,7,8,9,10,10a-octahydroindeno[2,1-b]indole => H2O + CO2 + Succinate + (6aR,8R,9S,10R,10aS)-8-chloro-9-ethenyl-10-isocyano-6,6,9-trimethyl-5,6,6a,7,8,9,10,10a-octahydroindeno[2,1-b]indole (rxn43472)
sucrose-3-(2-methyl)butyryl-4-isovaleroyl-1'-isovaleroyl-3'-isovalerate (cpd35593): formula C32H54O15, charge 0, mass 678.77; SMILES CCC(C)C(=O)O[C@@H]1[C@@H](O)[C@@H](O[C@]2(CO)O[C@H](COC(=O)CC(C)C)[C@@H](O)[C@@H]2OC(=O)CC(C)C)O[C@H](CO)[C@H]1OC(=O)CC(C)C; InChIKey ARDBGAXJBHFKTL-QXNFOFCISA-N; synonyms 3-(2-methylbutanoyl)-1',3',4-tri(isovaleryl)sucrose; MetaCyc CPD-19124; reaction: Isovaleryl-CoA + sucrose-3-(2-methyl)butyryl-4-isovaleroyl-3'-isovalerate <=> CoA + sucrose-3-(2-methyl)butyryl-4-isovaleroyl-1'-isovaleroyl-3'-isovalerate (rxn58912)
IPC-2' (C24) (cpd35595): formula C48H95NO12P, charge -1, mass 909.252; SMILES CCCCCCCCCCCCCCCCCCCCCC[C@H](O)C(=O)N[C@@H](COP(=O)([O-])O[C@@H]1[C@H](O)[C@H](O)[C@@H](O)[C@H](O)[C@H]1O)[C@H](O)CCCCCCCCCCCCCCC; InChIKey VNKKSGSHXRHPDZ-LIMFHIGASA-M; synonyms IPC-B' (C24); Ins-1-P-Cer(d18:0/2-OH-24:0); inositol phosphoceramide B' (C24); inositol-P-ceramide B' (18:0/24:0); inositol-P-ceramide B' (C24); inositol-phospho-ceramide B' (C24); MetaCyc CPD-16376
3'-deoxythymidine (cpd35597): formula C10H14N2O4, charge 0, mass 226.232; SMILES Cc1cn([C@H]2CC[C@@H](CO)O2)c(=O)[nH]c1=O; InChIKey XKKCQTLDIPIRQD-JGVFFNPUSA-N; synonyms dideoxythymidine; MetaCyc CPD-18528
beta-anaerubin (cpd35598): formula C35H39N4O4, charge -1, mass 578.71; SMILES C=CC1=NC(Cc2[nH]c(/C=C3/[NH2+]/C(=C/c4[nH]cc(C=C)c4C)C(C)=C3CCC(=O)[O-])c(CCC(=O)[O-])c2C)C(C=C)=C1C; InChIKey JHTJQUVCSJWHQR-OABSBMLDSA-M; MetaCyc CPD-19799; reaction: NADP + beta-anaerubin <=> NADPH + H+ + (4Z,10Z,14E)-8,12-bis(2-carboxyethyl)-3,7,13,18-tetramethyl-1,2,17-trivinyl-23,24-dihydrobilin (rxn48412)
L-4-hydroxyphenylglycine-L-arginine (cpd35599): formula C14H22N5O4, charge 1, mass 324.359; SMILES NC(=[NH2+])NCCC[C@H](NC(=O)[C@@H]([NH3+])c1ccc(O)cc1)C(=O)[O-]; InChIKey YGJWDZHQJBXRDU-QWRGUYRKSA-O; synonyms L-pHPG-L-Arg; MetaCyc CPD-19205; reaction: H2O + L-4-hydroxyphenylglycine-L-arginyl-D-4-hydroxyphenylglycine-L-seryl-L 4-hydroxyphenylglycine <=> D-4-hydroxyphenylglycine-L-seryl-L 4-hydroxyphenylglycine + L-4-hydroxyphenylglycine-L-arginine (rxn40847)
mildiomycin (cpd35600): formula C19H31N8O9, charge 1, mass 515.502; SMILES NC(=[NH2+])NCC(O)CC(O)(C(=O)[O-])[C@H]1O[C@@H](n2cc(CO)c(N)nc2=O)C=C[C@@H]1NC(=O)[C@@H]([NH3+])CO; InChIKey QKJJCZYFXJCKRX-HZHKWBLPSA-O; MetaCyc CPD-17178
S-(3-pentenyl)-L-cysteine S-oxide (cpd35604): formula C8H15NO3S, charge 0, mass 205.271; SMILES C/C=C/CCS(=O)C[C@H]([NH3+])C(=O)[O-]; InChIKey DQSWMMDCLPVZJS-RGGNMXCMSA-N; MetaCyc CPD-17441
(1RS,3aSR,8aRS)-3a,6-dimethyl-1-(6-methylhepta-2,5-dien-2-yl)-1,2,3,3a,4,7,8,8a-octahydrohydroazulene (cpd35605): formula C20H32, charge 0, mass 272.473; SMILES CC(C)=CC/C=C(/C)[C@@H]1CC[C@@]2(C)CC=C(C)CCC12; InChIKey FUOLWDALQQTTKB-DMMCDAPRSA-N; synonyms pseudolaratriene; MetaCyc CPD-20245; reaction: Geranylgeranyl diphosphate => PPi + (1RS,3aSR,8aRS)-3a,6-dimethyl-1-(6-methylhepta-2,5-dien-2-yl)-1,2,3,3a,4,7,8,8a-octahydrohydroazulene (rxn45000)
peregrinol (cpd35606): formula C20H36O2, charge 0, mass 308.503; SMILES C/C(=C\CO)CC[C@@]1(O)C(C)CC[C@H]2C(C)(C)CCC[C@@]21C; InChIKey XFADQGUJWIMYJI-MYELECPLSA-N; MetaCyc CPD-20438
thiomarinol C (cpd35607): formula C30H44N2O8S2, charge 0, mass 708.967; SMILES C/C(=C\C(=O)OCCCCCCCC(=O)Nc1c2sscc-2[nH]c1=O)C[C@@H]1OC[C@H](C/C=C/[C@@H](C)[C@H](C)O)[C@@H](O)[C@H]1O; InChIKey KYCIRSXXQPEBCI-UYGPANRWSA-N; MetaCyc CPD-17952; reaction: marinoloyl-CoA C + 6-amino-4H-[1,2]dithiolo[4,3-b]pyrrol-5-one => CoA + thiomarinol C (rxn43264)
tunicamycin B3 (cpd35609): formula C38H64N4O16, charge 0, mass 832.941; SMILES CC(=O)N[C@H]1[C@@H](O[C@@H]2O[C@H](CC(O)[C@H]3O[C@@H](n4ccc(=O)[nH]c4=O)[C@H](O)[C@@H]3O)[C@H](O)[C@H](O)[C@H]2NC(=O)CCCCCCCCCCCC(C)C)O[C@H](CO)[C@@H](O)[C@@H]1O; InChIKey XAFNQFHOQPRGAK-VLFUUBKYSA-N; MetaCyc CPD-19372
4-demethylwyosine (cpd35612): formula C13H15N5O5, charge 0, mass 321.292; SMILES Cc1cn2c(=O)c3ncn([C@@H]4O[C@H](CO)[C@@H](O)[C@H]4O)c3[nH]c2n1; InChIKey QUZQVVNSDQCAOL-WOUKDFQISA-N; MetaCyc CPD-15386
ternatin C3 (cpd35613): formula C45H46O27, charge -2, mass 1018.842; SMILES O=C([O-])CC(=O)OC[C@H]1O[C@@H](Oc2cc3c(=O)[cH-]c(=O)cc-3oc2-c2cc(O[C@H]3O[C@@H](CO)[C@H](O)[C@@H](O)[C@@H]3O)c(O)c(O[C@@H]3O[C@H](C[O+]=C([O-])C=Cc4ccc(O)cc4)[C@@H](O)[C@H](O)[C@H]3O)c2)[C@H](O)[C@@H](O)[C@@H]1O; InChIKey OHMLSGZPIMGDCR-YZCBVULXSA-L; MetaCyc CPD-15371; reaction: Ternatin C5 + 1-O-coumaroyl-beta-D-glucose <=> D-Glucose + H+ + ternatin C3 (rxn41225)
Mo-L-cluster (cpd35617): formula CH8Fe7MoO2S9, charge -4, mass 821.435; SMILES O[Mo-4]12(O)S3[Fe]45S[Fe]67S8[Fe]9S6[Fe]6%10S[Fe]%11(S14)S2[Fe]31S[Fe]8(S96)[C]57%10%111; InChIKey BKJXXXXKZHWKJL-UHFFFAOYSA-L; MetaCyc CPD-18431
1,2-benzenedicarboxaldehyde (cpd35620): formula C8H6O2, charge 0, mass 134.134; SMILES O=Cc1ccccc1C=O; InChIKey ZWLUXSQADUDCSB-UHFFFAOYSA-N; synonyms 1,2-diformylbenzene; o-phthalaldehyde; o-phthaldialdehyde; o-phthalicdicarboxaldehyde; ortho-phthalaldehyde; phthalaldehyde; phthalaldialdehyde; phthaldialdehyde; MetaCyc CPD-15790
(2S,3R)-hydroxyarginine (cpd35621): formula C6H15N4O3, charge 1, mass 191.209; SMILES NC(=[NH2+])NCC[C@@H](O)[C@H]([NH3+])C(=O)[O-]; InChIKey VIDUVSPOWYVZIC-DMTCNVIQSA-O; synonyms (3R)-3-hydroxy-L-arginine; MetaCyc CPD-16563
idarubicin (cpd35622): formula C26H28NO9, charge 1, mass 498.508; SMILES CC(=O)[C@]1(O)Cc2c(O)c3c(c(O)c2[C@@H](O[C@H]2C[C@H]([NH3+])[C@H](O)[C@H](C)O2)C1)C(=O)c1ccccc1C3=O; InChIKey XDXDZDZNSLXDNA-TZNDIEGXSA-O; MetaCyc CPD-15814
12-epi-hapalindole D (isothiocyanate) (cpd35624): formula C21H24N2S, charge 0, mass 336.494; SMILES C=C[C@]1(C)CC[C@H](C(=C)C)[C@@H](c2c[nH]c3ccccc23)[C@H]1N=C=S; InChIKey PPHWDUZMWNUINO-CGRMTHRGSA-N; MetaCyc CPD-20816
5'-hydroxy-6'-methoxy-2',3',8',8a'-tetrahydro-1'H,4H-spiro[cyclohexa-2,5-diene-1,7'-cyclopenta[ij]isoquinolin]-4-one (cpd35625): formula C17H18NO3, charge 1, mass 283.326; SMILES COc1c(O)cc2c3c1C1(C=CC(=O)C=C1)C[C@H]3[NH2+]CC2; InChIKey BYJAWHGHAOZTGW-GFCCVEGCSA-O; synonyms crotonosine; MetaCyc CPD-20726; reaction: S-Adenosyl-L-methionine + (4'R)-10',11'-dihydroxy-5'-azaspiro[cyclohexane-1,2'-tricyclo[6.3.1.04,12]dodecane]-'(12'),2,5,8',10'-pentaen-4-one <=> S-Adenosyl-homocysteine + H+ + 5'-hydroxy-6'-methoxy-2',3',8',8a'-tetrahydro-1'H,4H-spiro[cyclohexa-2,5-diene-1,7'-cyclopenta[ij]isoquinolin]-4-one (rxn44517)
3,4-dimethoxybenzoate (cpd35627): formula C9H9O4, charge -1, mass 181.168; SMILES COc1ccc(C(=O)[O-])cc1OC; InChIKey DAUAQNGYDSHRET-UHFFFAOYSA-M; MetaCyc CPD-20857
4beta-acetoxy-10beta,15alpha-dihydroxyprobotryane (cpd35631): formula C17H28O5, charge 0, mass 312.405; SMILES CC(=O)O[C@H]1C[C@@H](C)[C@@H]2[C@@H](O)[C@H](O)[C@@]3(C)CC(C)(C)[C@H]1[C@]23O; InChIKey XEUSNZUHUUORTO-SJSNFWCWSA-N; MetaCyc CPD-20914
(2R,3S,5R,6S)-2-(hydroxymethyl)-6-octylsulfanyloxane-3,4,5-triol (cpd35632): formula C14H28O5S, charge 0, mass 308.432; SMILES CCCCCCCCS[C@@H]1O[C@H](CO)[C@@H](O)[C@H](O)[C@H]1O; InChIKey CGVLVOOFCGWBCS-RGDJUOJXSA-N; synonyms N-octyl-beta-D-thioglucoside; n-octyl-beta-D-thioglucopyranoside; octylthioglucopyranoside; MetaCyc CPD-14527